Reaction: NAD+ + 1-Propanol <-> NADH + H+ + Propanal (SABIO-RK)

Candida intermedia: aldehyde reductase (EC 1.1.1.21). Source: Multiple forms of xylose reductase in Candida intermedia: comparison of their functional properties using quantitative structure-activity relationships, steady-state kinetic analysis, and pH studies (PMID 14690376).
  Propanal + NADH => 1-Propanol + NAD+; rate law Michaelis-Menten; pH 7, 25 °C; Km(Propanal) 0.132 M, concentration(NADH) 0.00022 M, kcat/Km(Propanal) 35 M^-1 s^-1, kcat 4.6 s^-1
Candida tenuis: aldehyde reductase (EC 1.1.1.21).
  Propanal + H+ + NADH => 1-Propanol + NAD+; rate law Michaelis-Menten; recombinant; pH 7, 25 °C; kcat/Km(Propanal) 34 M^-1 s^-1, kcat 5.3 s^-1
Candida tenuis: aldehyde reductase (EC 1.1.1.21). Source: Structural and functional properties of aldose xylose reductase from the D-xylose-metabolizing yeast Candida tenuis (PMID 11306077).
  NADH + Propanal => NAD+ + 1-Propanol; pH 7, 25 °C; kcat 13 s^-1, Km(Propanal) 0.365 M, kcat/Km(Propanal) 36 M^-1 s^-1, concentration(NADH) 0.00022 M
Desulfovibrio gigas: alcohol dehydrogenase (EC 1.1.1.1), Q9R593. Source: Purification and characterization of an oxygen-labile, NAD-dependent alcohol dehydrogenase from Desulfovibrio gigas (PMID 8491707).
  NAD+ + 1-Propanol => NADH + Propanal + H+; pH 9, 30 °C; concentration(NAD+) 0.005 M, Km(1-Propanol) 0.00028 M
Equus caballus: alcohol dehydrogenase (EC 1.1.1.1), P00327. Source: Alpha-isoenzyme of alcohol dehydrogenase from monkey liver. Cloning, expression, mechanism, coenzyme, and substrate specificity (PMID 1618764).
  NAD+ + 1-Propanol => NADH + Propanal + H+; tissue liver; rate law Random Bi Bi; pH 7.3, 30 °C; Km(1-Propanol) 0.00039 M, concentration(1-Propanol) 0.00011 to 0.001 M, concentration(NAD+) 0.001 M, kcat 8.2 s^-1
Equus caballus: alcohol dehydrogenase (EC 1.1.1.1), P00327. Source: Comparison of three classes of human liver alcohol dehydrogenase. Emphasis on different substrate binding pockets (PMID 2226453).
  1-Propanol + NAD+ => Propanal + NADH + H+; tissue liver; pH 10, 25 °C; kcat/Km(1-Propanol) 8833 M^-1 s^-1, concentration(NAD+) 0.0024 M, Km(1-Propanol) 0.00098 M, kcat 8.667 s^-1
Equus caballus: aldehyde dehydrogenase (NAD+) (EC 1.2.1.3).
  Propanal + H+ + NADH => NAD+ + 1-Propanol; rate law Competitive inhibition; pH 7.5, 25 °C; Ki(ADPribose) 0.00028 M
Homo sapiens: alcohol dehydrogenase (EC 1.1.1.1), ADH1B (P00325). Source: Comparison of three classes of human liver alcohol dehydrogenase. Emphasis on different substrate binding pockets (PMID 2226453).
  1-Propanol + NAD+ => Propanal + H+ + NADH; tissue liver; pH 10, 25 °C; concentration(NAD+) 0.0024 M, Km(1-Propanol) 0.00072 M, kcat 0.6333 s^-1, kcat/Km(1-Propanol) 883.3 M^-1 s^-1
Homo sapiens: alcohol dehydrogenase (EC 1.1.1.1), ADH1B (P00325). Source: Purification and steady-state kinetic characterization of human liver beta 3 beta 3 alcohol dehydrogenase (PMID 2819035).
  NAD+ + 1-Propanol => Propanal + NADH + H+; tissue liver
  1-Propanol + NAD+ => H+ + Propanal + NADH; tissue liver
  NAD+ + 1-Propanol => Propanal + H+ + NADH; tissue liver
  NADH + Propanal + H+ => 1-Propanol + NAD+; tissue liver; rate law Michaelis-Menten; pH 7.5, 25 °C; Km(Propanal) 0.0032 M, concentration(NADH) 0.0004 M
Homo sapiens: alcohol dehydrogenase (EC 1.1.1.1), ADH1C (P00326). Source: Comparison of three classes of human liver alcohol dehydrogenase. Emphasis on different substrate binding pockets (PMID 2226453).
  NAD+ + 1-Propanol => H+ + Propanal + NADH; tissue liver; pH 10, 25 °C; kcat 4.833 s^-1, Km(1-Propanol) 0.00044 M, kcat/Km(1-Propanol) 1.1e+04 M^-1 s^-1, concentration(NAD+) 0.0024 M
Homo sapiens: 3(or 17)beta-hydroxysteroid dehydrogenase (EC 1.1.1.51), HSD17B10 (Q99714). Source: Human brain short chain L-3-hydroxyacyl coenzyme A dehydrogenase is a single-domain multifunctional enzyme. Characterization of a novel 17beta-hydroxysteroid dehydrogenase (PMID 10329704).
  NAD+ + 1-Propanol => H+ + NADH + Propanal; tissue brain
Macaca mulatta: alcohol dehydrogenase (EC 1.1.1.1), ADH1A (P28469). Source: Alpha-isoenzyme of alcohol dehydrogenase from monkey liver. Cloning, expression, mechanism, coenzyme, and substrate specificity (PMID 1618764).
  1-Propanol + NAD+ => H+ + NADH + Propanal; tissue liver; rate law Random Bi Bi; recombinant; pH 7.3, 30 °C; kcat 1.4 s^-1, Km(1-Propanol) 0.002 M, concentration(NAD+) 0.002 M, concentration(1-Propanol) 0.0001 to 0.001 M
Moraxella sp.: alcohol dehydrogenase (EC 1.1.1.1), P81786. Source: Purification and characterization of an alcohol dehydrogenase from the Antarctic psychrophile Moraxella sp. TAE123 (PMID 9660191).
  NAD+ + 1-Propanol => Propanal + H+ + NADH; rate law Michaelis-Menten; pH 7.4, 25 °C; concentration(unknown compound) 0.002 mg/ml, Km(1-Propanol) 0.00051 M, concentration(NAD+) 0.0015 M, kcat 8.147 s^-1, concentration(1-Propanol) 5e-05 to 0.2 M, kcat/Km(1-Propanol) 1.597e+04 M^-1 s^-1, Vmax 3.917e-05 mol s^-1 g^-1
Saccharomyces cerevisiae: alcohol dehydrogenase (NADP+) (EC 1.1.1.2). Source: Purification and characterization of a novel NADP-dependent branched-chain alcohol dehydrogenase from Saccharomyces cerevisiae (PMID 9327572).
  H+ + Propanal + NADH => NAD+ + 1-Propanol; rate law Michaelis-Menten; pH 6.7, 30 °C; kcat 84 s^-1, Km(Propanal) 0.027 M, concentration(NADH) 0.00015 M, kcat/Km(Propanal) 306 M^-1 s^-1
Sulfolobus solfataricus: alcohol dehydrogenase (EC 1.1.1.1), adh (P39462). Source: A novel archaebacterial NAD+-dependent alcohol dehydrogenase. Purification and properties (PMID 3115775).
  1-Propanol + NAD+ => NADH + Propanal; pH 8, 65 °C; concentration(unknown compound) 0.0005 to 0.001 mg/ml, kcat/Km(1-Propanol) 2.117e+05 M^-1 s^-1, Km(1-Propanol) 1.9e-05 M, kcat 4.033 s^-1, concentration(NAD+) 0.001 M